Ligand: DL-TBOA
Type: synthetic organic

Targets:
- Excitatory amino acid transporter 1 [SLC1A3] (inhibitor, inhibition, non-selective; pKB 5.0; human; PMID 9463476)
- Excitatory amino acid transporter 2 [SLC1A2] (inhibitor, inhibition, non-selective; pKB 6.9; human; PMID 9463476)
- Excitatory amino acid transporter 3 [SLC1A1] (inhibitor, inhibition, non-selective; pIC50 5.1; human; PMID 11078189)
- Excitatory amino acid transporter 4 [SLC1A6] (inhibitor, inhibition, non-selective; pKi 5.4; human; PMID 11677257)
- Excitatory amino acid transporter 5 [SLC1A7] (inhibitor, inhibition, non-selective; pKi 5.5; human; PMID 11677257)